Type: synthetic organic

Targets:
CB1 receptor [Cnr1] (agonist, selective; pKi 7.7; rat; PMID 8893848)
K2P3.1 [KCNK3] (channel blocker; pIC50 6.2; human; PMID 11226154)
K2P9.1 [KCNK9] (inhibitor; human; studied at 1-10 µM; PMID 10747866)

Ligand: R-(+)-methanandamide